lauric acid methyl ester
Homo sapiens, Comparative Toxicogenomics Database, MeSH C089549

Interactions in context:
- lauric acid methyl ester binds to and results in increased activity of ESR1 protein (PMID 27633901)
- lauric acid methyl ester binds to and results in decreased activity of ESR2 protein (PMID 27633901)
- lauric acid methyl ester binds to and results in increased activity of ESR2 protein (PMID 27633901)
- lauric acid methyl ester binds to and results in decreased activity of PGR protein (PMID 27633901)
- lauric acid methyl ester binds to and results in decreased activity of PPARG protein (PMID 27633901)
- lauric acid methyl ester binds to and results in decreased activity of THRB protein (PMID 27633901)
